Organism: Saccharomyces cerevisiae S288C
EC: 3.2.1.26
Location: Cytoplasmic
General function: Involved in hydrolase activity, hydrolyzing O-glycosyl compounds
Specific function: Hydrolysis of terminal non-reducing beta-D- fructofuranoside residues in beta-D-fructofuranosides

## Metabolites
D-Glucose; D-Fructose; water; Sucrose

## Gene Ontology
Function: catalytic activity; hydrolase activity; hydrolase activity, acting on glycosyl bonds; hydrolase activity, hydrolyzing O-glycosyl compounds
Process: metabolic process; primary metabolic process; carbohydrate metabolic process

## References
PMID 2835632

Protein: Invertase 3 (SUC3, UniProt P10595); also called Beta-fructofuranosidase 3, Saccharase, Fragment